Schematic of central regulation of body fluid regulation in response to acute changes in sodium and volume
Acute Effects of Sodium Ingestion on Thirst and Cardiovascular Function. Nina S. Stachenfeld. Curr Sports Med Rep. ;7(4 Suppl):S7-13. PMC2871322, Figure 1

Schematic of central regulation of body fluid regulation in response to acute changes in sodium and volume. The OVLT (organum vasculosum of the lamina terminalis) is a circumventricular organ located outside the blood-brain barrier (BBB), in the anteroventral part of the third ventricle that is an essential component of the osmotic thirst sensation pathway. Osmotic information from the OVLT is transmitted neurally to the hypothalamus and ultimately results in thirst, drinking, and arginine vasopressin (AVP) release. The median preoptic nucleus (NM) is responsible for initiating drinking in response to volumetric and angiotensinergic thirst stimulation. Through these mechanisms, the NM is used by both the subfornical organ (SFO) and the nucleus of the solitary tract (NTS), structures at the center of sodium appetite and thirst regulation. Changes in volume are initiated by the kidneys and stimulated by angiotensin outside the BBB. The SFO sends a message across the BBB to the NM, which then initiates volumetrically controlled thirst and drinking responses. Atrial baroreceptors also send a signal to the NTS. In addition to stimulating thirst, angiotensin stimulates the SFO and causes fluid regulating hormones to be secreted by the pituitary and adrenal glands, increases blood pressure, and eventually causes the kidney to stop secreting sodium and water, which, in turn, decreases both salt appetite and water intake. The paraventricular (PVN) and supraoptic nuclei (SON), both located in the hypothalamus, signal the release of AVP by the posterior pituitary. Thus both the PVN and SON also represent important structures involved in the control of water and sodium regulation because AVP has powerful effects upon both blood pressure and free water retention. Finally, the anterior cingulate cortex is involved in the relay of neural signals between the right and left hemispheres of the brain. This part of the brain is important for decision-making and plays an important role in sensing thirst and initiating drinking (). Figure 1 by G.W. Mack (with permission). (Reprinted from Denton, D., R. Shade, F. Zamarippa, et al .Correlation of regional cerebral blood flow and change of plasma sodium concentration during genesis and satiation of thirst. Proc. Natl. Acad. Sci. U. S. A. 96:2532–2537, 1999. Copyright © 1999 National Academy of Sciences. Used with permission.)

Text mining of the figure suggests these Homo sapiens genes: SAMD9L, NTS, LPO, SON, AVP
